1-phenylazo-2-naphthol
Homo sapiens, Comparative Toxicogenomics Database, MeSH C024336

1-phenylazo-2-naphthol results in increased expression of protein:
- F3 (PMID 25569083)

Interactions in context:
- CYB5A protein inhibits the reaction [CYP2B6 protein results in increased oxidation of 1-phenylazo-2-naphthol] (PMID 17159775)
- CYB5A protein inhibits the reaction [CYP2C19 protein results in increased oxidation of 1-phenylazo-2-naphthol] (PMID 17159775)
- CYB5A protein inhibits the reaction [CYP2D6 protein results in increased oxidation of 1-phenylazo-2-naphthol] (PMID 17159775)
- CYB5A protein promotes the reaction [CYP1A1 protein results in increased oxidation of 1-phenylazo-2-naphthol] (PMID 17159775)
- CYB5A protein promotes the reaction [CYP1A2 protein results in increased oxidation of 1-phenylazo-2-naphthol] (PMID 17159775)
- CYB5A protein promotes the reaction [CYP2A6 protein results in increased oxidation of 1-phenylazo-2-naphthol] (PMID 17159775)
- CYB5A protein promotes the reaction [CYP3A4 protein results in increased oxidation of 1-phenylazo-2-naphthol] (PMID 17159775, 19358889)
- CYP1A1 protein results in increased metabolism of and results in increased activity of 1-phenylazo-2-naphthol (PMID 12384524)
- CYP1A1 protein results in increased oxidation of 1-phenylazo-2-naphthol (PMID 15766589, 17159775)
- CYP1A2 protein results in increased oxidation of 1-phenylazo-2-naphthol (PMID 17159775)
- CYP1B1 protein results in increased oxidation of 1-phenylazo-2-naphthol (PMID 17159775)
- CYP2A6 protein results in increased oxidation of 1-phenylazo-2-naphthol (PMID 17159775)
- CYP2B6 protein results in increased oxidation of 1-phenylazo-2-naphthol (PMID 17159775)
- CYP2C19 protein results in increased oxidation of 1-phenylazo-2-naphthol (PMID 17159775)
- CYP2C8 protein results in increased oxidation of 1-phenylazo-2-naphthol (PMID 17159775)
- CYP2C9 protein results in increased oxidation of 1-phenylazo-2-naphthol (PMID 17159775)
- CYP2D6 protein results in increased oxidation of 1-phenylazo-2-naphthol (PMID 17159775)
- CYP2E1 protein results in increased oxidation of 1-phenylazo-2-naphthol (PMID 17159775)
- CYP3A4 protein results in increased oxidation of 1-phenylazo-2-naphthol (PMID 17159775, 19358889)

Effects on cell and tissue processes:
- 1-phenylazo-2-naphthol results in increased negative regulation of cell population proliferation, in Brain, Cell Line, Tumor (PMID 36874201)
